Caption: Enriched biosynthetic pathways in Rosa rugosa. The patterns in volatile organic compound (VOC) contents over the four flowering stages for three varieties of R. rugosa are provided above or below the differential metabolites (red font). (A) Monoterpenoid biosynthetic pathway. (B) Phenylalanine, tyrosine, and tryptophan biosynthetic pathway.
Paper: Evaluation of Rosa germplasm resources and analysis of floral fragrance components in R. rugosa . Xi Cheng, et al. Front Plant Sci. 2022;13:1026763. PMC9597504, F5
Pathway figure: Evaluation of Rosa germplasm resources and analysis of floral fragrance components in R. rugosa
